# Ltk (leukocyte tyrosine kinase)

Organism: Mus musculus
Source: PhosphoSitePlus regulatory sites

Modified sites with a known effect (1):
- Y672 phosphorylation: RDIYQASyYRKGGRT | domain PK_Tyr_Ser-Thr | process: carcinogenesis, induced; cell growth, induced; apoptosis, inhibited; signaling pathway regulation | note: induces AKT/ERK signaling pathway | PMID 34819663

Protein type: EC 2.7.10.1; KINASE; Kinase, protein; Membrane protein, integral; Protein kinase, TK; Protein kinase, tyrosine (receptor)
UniProt: P08923
